EC 2.1.1.63: methylated-DNA-[protein]-cysteine S-methyltransferase (BRENDA) (part 4 of 6)
Reaction: DNA (containing 4-O-methylthymine) + protein L-cysteine = DNA (without 4-O-methylthymine) + protein S-methyl-L-cysteine
Names used in Homo sapiens: hAGT [Guengerich 2003, Rasimas 2003a]; O6-alkylguanine-DNA alkyltransferase [Guengerich 2003, Liu 2004, Rasimas 2003b, Heinis 2006, Fang 2005b, Geoerger 2005, Liu 2007, Juillerat 2005, Povey 2006, Zang 2005, Rasimas 2007, Maxwell 2006, Gronemeyer 2006, McMurry 2007, Jeuken 2007, Hu 2008, Fang 2009, Jena 2009, Skorvaga 1998, Yang 2019]; AGT [Liu 2004, Rasimas 2003b, Heinis 2006, Fang 2005b, Loeber 2006, Liu 2007, Juillerat 2005, Sabharwal 2006, Zang 2005, Rasimas 2007, Maxwell 2006, Gronemeyer 2006, Jeuken 2007, Hu 2008, Fang 2009, Jena 2009, Zhong 2010, Kishida 2012]; MGMT [Fang 2005a, Esteller 2004, Geoerger 2005, Blough 2007, Sabharwal 2006, Povey 2006, Schwarzl 2005, Pagani 2007, Pearson 2005, Shibata 2006, Verbeek 2008, McMurry 2007, Jeuken 2007, Sasai 2008, Lee 2009, Hermes 2008, Billson 2009, Quiros 2010, Lai 2008, Nakajima 2008, Kim 2009, Nagasaka 2008, Buccoliero 2008, Parkinson 2008, Jena 2009]; MGMT [Sabharwal 2011, Zheng 2008, Zhong 2010, Remington 2009, Robinson 2010, Lin 2012, Hongo 2015, Fahrer 2013, Chahal 2012, Senthong 2013, Li 2012, Kishida 2012, Thirumal Kumar 2019, Girot 2017, Cabrini 2015, Kurimoto 2017, Zhao 2015, Chikan 2015, Franceschi 2018, Yang 2019]; O6-methylguanine-DNA methyltransferase [Fang 2005a, Blough 2007, Povey 2006, Schwarzl 2005, Pagani 2007, Pearson 2005, Verbeek 2008, McMurry 2007, Jeuken 2007, Sasai 2008, Lee 2009, Hermes 2008, Quiros 2010, Nakajima 2008, Kim 2009, Nagasaka 2008, Buccoliero 2008, Parkinson 2008, Jena 2009, Sabharwal 2011, Zheng 2008, Zhong 2010, Remington 2009, Robinson 2010, Lin 2012]; O6-methylguanine-DNA methyltransferase [Fahrer 2013, Chahal 2012, Senthong 2013, Li 2012, Kishida 2012, Girot 2017, Cabrini 2015, Kurimoto 2017, Zhao 2015, Chikan 2015, Franceschi 2018, Yang 2019]; O6-methylguanine DNA methyltransferase [Esteller 2004, Kuo 2006, Shibata 2006, Hongo 2015, Thirumal Kumar 2019]; C-hAGT [Fang 2005b]; N-hAGT [Fang 2005b]; O6-alkylguanine DNA alkyltransferase [Loeber 2006]; O6-alkylguanine-DNA alkyl-transferase [Sabharwal 2006]; methylated-DNA-[protein]-cysteine S-methyltransferase [Verbeek 2008]; O6-alkylguanine DNA-alkyltransferase [Billson 2009]; O6-methylguanine-DNA-methyltransferase [Lai 2008]; AGAT [Zhong 2010]; ATASE [Zhong 2010, Skorvaga 1998]

Protein in Mus musculus: studied in [Roy 1995, Sabharwal 2006, Reese 2008, Wirtz 2010]; newborn C57bl/6 mice [Blough 2007]; C57BL/6 and F1 (C57BL/6 x 129/Sv) wild-type mice [Hansen 2007]
Natural substrates and products in Mus musculus: DNA containing 6-O-methylguanine + [protein]-L-cysteine -> DNA lacking 6-O-methylguanine + [protein]-S-methyl-L-cysteine (the enzyme repairs mutagenic and carcinogenic 6-O-alkylguanine in DNA) [Roy 1995]; DNA (containing 6-O-methylguanine) + [protein]-L-cysteine -> DNA (without 6-O-methylguanine) + [protein]-S-methyl-L-cysteine [Reese 2008]
Substrates and products in Mus musculus: DNA containing 6-O-methylguanine + [protein]-L-cysteine -> DNA lacking 6-O-methylguanine + [protein]-S-methyl-L-cysteine (enzyme reacts with the alkylated base in a synthetic DNA substrate poly(dC, dG, m6dG)) [Roy 1995]; DNA containing 6-O-methylguanine + [protein]-L-cysteine -> DNA lacking 6-O-methylguanine + [protein]-S-methyl-L-cysteine [Wirtz 2010]
Activators (+) in Mus musculus: ionizing radiation (induces AGT) [Sabharwal 2006]; N,N'-bis(2-chloroethyl)-N-nitrosourea (BCNU) [Reese 2008]
Inhibitors (-) in Mus musculus: DNA [Roy 1995]; Na2SO4 [Roy 1995]; Na3 citrate [Roy 1995]; NaCl (0.2 M, wild-type and mutant enzyme, 55% inhibition) [Roy 1995]; RNA [Roy 1995]; O6-benzylguanine (pretreatment of Mgmt+/+ mice prior to 1,3-bis (2-chloroethyl)-1-nitrosourea does not result in significantly more mutations than mice treated with 1,3-bis (2-chloroethyl)-1-nitrosourea alone) [Hansen 2007]; methyl bromide [Sabharwal 2006]; O(6)-benzylguanine (BG) [Reese 2008]
Function in Mus musculus: malfunction (O6-methylguanine-DNA methyltransferase-deficient mice show a higher colon cancer frequency than the wild type) [Wirtz 2010]; physiological function (O6-methylguanine reversal by the enzyme is required for protection against alkylation-induced colon carcinogenesis) [Wirtz 2010]
Source tissue in Mus musculus: astrocyte (MGMT gene expression is substantially lower in knockout p53 astrocytes than in wild-type p53 astrocytes) [Blough 2007]; cerebrum [Blough 2007]; spleen [Hansen 2007]; T-lymphocyte [Hansen 2007]; astrocyte (level of AGT is much reduced in mice lacking p53) [Sabharwal 2006]; colon [Sabharwal 2006]; liver [Sabharwal 2006]; lung [Sabharwal 2006]; 3T3 cell line has an amplification of the MGMT gene [Sabharwal 2006]; skin [Sabharwal 2006]; thymus lymphoma cell line [Sabharwal 2006]; bone marrow [Reese 2008]; lung epithelium [Reese 2008]
Variants in Mus musculus: MGMT deficiency does not result in greater mutation frequency following cyclophosphamide or 1,3-bis (2-chloroethyl)-1-nitrosourea compared with wild-type mice [Hansen 2007]; P140K (mutant confers resistance to N,N'-bis(2-chloroethyl)-N-nitrosourea and O(6)-benzylguanine) [Reese 2008]
Subunits in Mus musculus: x * 22500, SDS-PAGE [Roy 1995]
Molecular weight in Mus musculus: 22500 Da (x * 22500, SDS-PAGE) [Roy 1995]
Thermal stability in Mus musculus: 50 °C (20 min, 55-65% loss of activity in absence of DNA, 25-35% loss of activity in presence of DNA, 0.2 mg/ml) [Roy 1995]
Cloning in Mus musculus: expression in Escherichia coli [Sabharwal 2006]
Application in Mus musculus: medicine (tumor suppressor p53 positively regulates MGMT gene expression in murine astrocytes) [Blough 2007]; medicine (MGMT significantly protects against in vivo temozolomide-induced mutations) [Hansen 2007]; medicine (expression of additional AGT in a variety of tissues in transgenic mice protects against carcinogenesis) [Sabharwal 2006]; medicine (the results suggest that expression of MGMT could enhance the capacity of bone marrow-derived cells to repopulate lung epithelium, and when used in combination with a gene of interest, MGMT could have therapeutic applications) [Reese 2008]
Names used in Mus musculus: MGMT [Blough 2007, Hansen 2007, Sabharwal 2006, Reese 2008, Wirtz 2010]; O6-methylguanine-DNA methyltransferase [Blough 2007, Hansen 2007, Wirtz 2010]; AGT [Sabharwal 2006, Reese 2008]; O6-alkylguanine-DNA alkyl-transferase [Sabharwal 2006]; methylguanine DNA methyltransferase [Reese 2008]; O6-alkylguanine-DNA alkyltransferase [Reese 2008]

Protein in Escherichia coli: studied in [Olsson 1980, Foote 1980, Liem 1994, Kleibl 2002, Bhattacharyya 1998, Sabharwal 2006, Fang 2009, Skorvaga 1998]
Natural substrates and products in Escherichia coli: DNA containing 6-O-methylguanine + [protein]-L-cysteine -> DNA lacking 6-O-methylguanine + [protein]-S-methyl-L-cysteine (6-O-methylguanine is an important adduct formed by methylating agents, that, if not repaired, can lead to mutations and death. Its repair is carried out by 6-O-methylguanine DNA-methyltransferase. Exposure of E. coli cells to sublethal concentrations of methylating agent triggers the expression of the gene) [Kleibl 2002]; DNA containing 6-O-methylguanine + [protein]-L-cysteine -> DNA lacking 6-O-methylguanine + [protein]-S-methyl-L-cysteine (the enzyme functions in DNA repair by direct dealkylation of mutagenic 6-O-alkylguanine. The protein methylated at Cys69 becomes a transcriptional activator of the genes in the ada regulon, including its own) [Bhattacharyya 1998]; DNA (containing 6-O-methylguanine) + [protein] L-cysteine => DNA (without 6-O-methylguanine) + [protein] S-methyl-L-cysteine (the DNA repair protein O6-alkylguanine-DNA alkyltransferase is a principal mechanism of cellular resistance to the toxic and mutagenic effects of DNA damage produced by certain monofunctional alkylating agents. ATase operates by the transfer of the offending alkyl groups from the O6 position of guanine and the O4 position of thymine in damaged DNA to a cysteine residue at the active site of the protein. This is an irreversible process that results in the stoichiometric inactivation of the protein) [Skorvaga 1998]
Substrates and products in Escherichia coli: DNA containing 6-O-methylguanine + [protein]-L-cysteine -> DNA lacking 6-O-methylguanine + [protein]-S-methyl-L-cysteine (transferase activity methylates itself on removal of the methyl group from the 6-O position of guanine) [Olsson 1980]; DNA containing 6-O-methylguanine + [protein]-L-cysteine -> DNA lacking 6-O-methylguanine + [protein]-S-methyl-L-cysteine (synthetic DNA polymer poly(dC,dG,m6dG)) [Foote 1980]; DNA containing 6-O-ethylguanine + [protein]-L-cysteine -> DNA lacking 6-O-ethylguanine +[protein]-S-ethyl-L-cysteine (CGC(e6G)AGCTCGCG) [Liem 1994]; DNA containing 6-O-methylguanine + [protein]-L-cysteine -> DNA lacking 6-O-methylguanine + [protein]-S-methyl-L-cysteine (CGC(m6G)CG and CGC(m6G)AGCTCGCG) [Liem 1994]; DNA containing 6-O-methylguanine + [protein]-L-cysteine -> DNA lacking 6-O-methylguanine + [protein]-S-methyl-L-cysteine [Kleibl 2002, Sabharwal 2006, Fang 2009]; DNA containing 4-O-methylthymine + [protein-L-cysteine -> DNA lacking 4-O-methylthymine + [protein]-S-methyl-L-cysteine [Sabharwal 2006]; DNA containing 4-O-methylthymine + [protein]-L-cysteine -> DNA lacking 4-O-methylguanine + [protein]-S-methyl-L-cysteine [Fang 2009]; DNA (containing 6-O-methylguanine) + [protein] L-cysteine => DNA (without 6-O-methylguanine) + [protein] S-methyl-L-cysteine [Skorvaga 1998]
Inhibitors (-) in Escherichia coli: transferase activity methylates itself on removal of the methyl group from the 6-O position of guanine. Modification of a reactive sulfhydryl group can account for the enzyme inactivation accompanying the reaction [Olsson 1980]
kcat in Escherichia coli: second order repair rate constants of 6-O-methyl and 6-O-ethylguanine containing substrates [Liem 1994]
Function in Escherichia coli: physiological function (the DNA repair protein O6-alkylguanine-DNA alkyltransferase is a principal mechanism of cellular resistance to the toxic and mutagenic effects of DNA damage produced by certain monofunctional alkylating agents. ATase operates by the transfer of the offending alkyl groups from the O6 position of guanine and the O4 position of thymine in damaged DNA to a cysteine residue at the active site of the protein. This is an irreversible process that results in the stoichiometric inactivation of the protein) [Skorvaga 1998]
Source tissue in Escherichia coli: cell culture (activity in cells adapted by exposure to N-methyl-N1-nitroguanidine, no activity in extracts of nonadapted cells) [Foote 1980]
Variants in Escherichia coli: V139F (has an increased ability to protect against the cytotoxic and mutagenic effects of N-methyl-N'-nitro-N-nitrosoguanidine) [Sabharwal 2006]
Subunits in Escherichia coli: x * 39356, inactive enzyme, electrospray mass spectrometry [Bhattacharyya 1998]; x * 39377, active enzyme, electrospray mass spectrometry [Bhattacharyya 1998]; x * 39000, SDS-PAGE [Skorvaga 1998]
Molecular weight in Escherichia coli: 39356 Da (x * 39356, inactive enzyme, electrospray mass spectrometry) [Bhattacharyya 1998]; 39377 Da (x * 39377, active enzyme, electrospray mass spectrometry) [Bhattacharyya 1998]; 39000 Da (x * 39000, SDS-PAGE) [Skorvaga 1998]
Temperature optimum in Escherichia coli: 37 °C [Skorvaga 1998]
Thermal stability in Escherichia coli: temperature-dependent inactivation of the enzyme is inhibited by DNA [Bhattacharyya 1998]; 37 °C (spontaneously loses about 30% of its secondary structure in less than 30 min concomitant with a complete loss of activity) [Bhattacharyya 1998]; 70 °C (protein immediately coagulates) [Bhattacharyya 1998]
Stability in Escherichia coli: enzyme is denatured by 8 M urea at pH 7.5 for 30 s or by 6 M guanidine hydrochloride at pH 7.5 for 16-24 h [Bhattacharyya 1998]
Crystal structure in Escherichia coli: Cys acceptor site is buried in the protein and, in order for reaction with a DNA substrate to take place, a change in conformation of either the substrate or the protein must occur, Glu-172 and Asn-137 play a major structural role in the AGT protein [Sabharwal 2006]
Cloning in Escherichia coli: expressed in Escherichia coli XL-1 Blue cells [Fang 2009]
Purification in Escherichia coli: mutant V139F [Sabharwal 2006]; immobilized metal affinity column chromatography [Fang 2009]
Renaturation in Escherichia coli: renaturation by dilution with buffer from 8 M urea or 6 M guanidine HCl instantly restores the secondary structure of the Ada protein to a state that is almost indistinguishable from the native state. Kinetics of renaturation is fast, at 0°C the restoration is quantitative in less than 30 s. The heat-coagulated protein can be restored to full activity by cycling it through treatment with 8 M urea or 6 M guanidine [Bhattacharyya 1998]
Application in Escherichia coli: medicine (transgenic rats expressing Ada-C are resistant to mammary tumor induction by N-methyl-N-nitrosourea but not by N-ethyl-N-nitrosourea) [Sabharwal 2006]
Names used in Escherichia coli: Ada-C [Sabharwal 2006]; AGT [Sabharwal 2006]; carboxyl terminal domain of the inducible Escherichia coli ada alkyltransferase [Sabharwal 2006]; O6-alkylguanine-DNA alkyl-transferase [Sabharwal 2006]; O6-alkylguanine-DNA alkyltransferase [Fang 2009, Skorvaga 1998]; OGT [Fang 2009]; ATASE [Skorvaga 1998]

References:
[Olsson 1980] Olsson, M.; Lindahl, T. Repair of alkylated DNA in Escherichia coli. Methyl group transfer from O6-methylguanine to a protein cysteine residue (1980), J. Biol. Chem., 255, 10569-10571.
[Foote 1980] Foote, R.S.; Mitra, S.; Pal, B.C. Demethylation of O6-methylguanine in a synthetic DNA polymer by an inducible activity in Escherichia coli (1980), Biochem. Biophys. Res. Commun., 97, 654-659.
[Liem 1994] Liem, L.K.; Lim, A.; Li, B.F.L. Specificities of human, rat and E.coli O6-methylguanine-DNA methyltransferases towards the repair of O6-methyl and O6-ethylguanine in DNA (1994), Nucleic Acids Res., 22, 1613-1619.
[Kleibl 2002] Kleibl, K. Molecular mechanisms of adaptive response to alkylating agents in Escherichia coli and some remarks on O6-methylguanine DNA-methyltransferase in other organisms (2002), Mutat. Res., 512, 67-84.
[Roy 1995] Roy, R.; Shiota, S.; Kennel, S.J.; Raha, R.; von Wronski, M.; Brent, T.P.; Mitra, S. A comparative study of the biochemical properties of human and mouse recombinant O6-methylguanine-DNA methyltransferases (1995), Carcinogenesis, 16, 405-411.
[Bhattacharyya 1998] Bhattacharyya, D.; Hazra, T.K.; Behnke, W.D.; Chong, P.L.; Kurosky, A.; Lee, J.C.; Mitra, S. Reversible folding of Ada protein (O6-methylguanine-DNA methyltransferase) of Escherichia coli (1998), Biochemistry, 37, 1722-1730.
[Guengerich 2003] Guengerich, F.P.; Fang, Q.; Liu, L.; Hachey, D.L.; Pegg, A.E. O6-Alkylguanine-DNA alkyltransferase: low pKa and high reactivity of cysteine 145 (2003), Biochemistry, 42, 10965-10970.
[Rasimas 2003a] Rasimas, J.J.; Kanugula, S.; Dalessio, P.M.; Ropson, I.J.; Fried, M.G.; Pegg, A.E. Effects of zinc occupancy on human O6-alkylguanine-DNA alkyltransferase (2003), Biochemistry, 42, 980-990.
[Liu 2004] Liu, L.; Williams, K.M.; Guengerich, F.P.; Pegg, A.E. O6-Alkylguanine-DNA alkyltransferase has opposing effects in modulating the genotoxicity of dibromomethane and bromomethyl acetate (2004), Chem. Res. Toxicol., 17, 742-752.
[Fang 2005a] Fang, M.Z.; Jin, Z.; Wang, Y.; Liao, J.; Yang, G.Y.; Wang, L.D.; Yang, C.S. Promoter hypermethylation and inactivation of O6-methylguanine-DNA methyltransferase in esophageal squamous cell carcinomas and its reactivation in cell lines (2005), Int. J. Oncol., 26, 615-622.
[Rasimas 2003b] Rasimas, J.J.; Pegg, A.E.; Fried, M.G. DNA-binding mechanism of O6-alkylguanine-DNA alkyltransferase (2003), J. Biol. Chem., 278, 7973-7980.
[Esteller 2004] Esteller, M.; Herman, J.G. Generating mutations but providing chemosensitivity: the role of O6-methylguanine DNA methyltransferase in human cancer (2004), Oncogene, 23, 1-8.
[Heinis 2006] Heinis, C.; Schmitt, S.; Kindermann, M.; Godin, G.; Johnsson, K. Evolving the substrate specificity of O6-alkylguanine-DNA alkyltransferase through loop insertion for applications in molecular imaging (2006), ACS Chem. Biol., 1, 575-584.
[Fang 2005b] Fang, Q.; Kanugula, S.; Pegg, A.E. Function of domains of human O6-alkylguanine-DNA alkyltransferase (2005), Biochemistry, 44, 15396-15405.
[Geoerger 2005] Geoerger, B.; Vassal, G.; Doz, F.; OQuigley, J.; Wartelle, M.; Watson, A.J.; Raquin, M.A.; Frappaz, D.; Chastagner, P.; Gentet, J.C.; Rubie, H.; Couanet, D.; Geoffray, A.; Djafari, L.; Margison, G.P.; Pein, F. Dose finding and O6-alkylguanine-DNA alkyltransferase study of cisplatin combined with temozolomide in paediatric solid malignancies (2005), Br. J. Cancer, 93, 529-537.
[Blough 2007] Blough, M.D.; Zlatescu, M.C.; Cairncross, J.G. O6-methylguanine-DNA methyltransferase regulation by p53 in astrocytic cells (2007), Cancer Res., 67, 580-584.
[Hansen 2007] Hansen, R.J.; Nagasubramanian, R.; Delaney, S.M.; Samson, L.D.; Dolan, M.E. Role of O6-methylguanine-DNA methyltransferase in protecting from alkylating agent-induced toxicity and mutations in mice (2007), Carcinogenesis, 28, 1111-1116.
[Loeber 2006] Loeber, R.; Rajesh, M.; Fang, Q.; Pegg, A.E.; Tretyakova, N. Cross-linking of the human DNA repair protein O6-alkylguanine DNA alkyltransferase to DNA in the presence of 1,2,3,4-diepoxybutane (2006), Chem. Res. Toxicol., 19, 645-654.
[Liu 2007] Liu, L.; Watanabe, K.; Fang, Q.; Williams, K.M.; Guengerich, F.P.; Pegg, A.E. Effect of alterations of key active site residues in O6-alkylguanine-DNA Alkyltransferase on its ability to modulate the genotoxicity of 1,2-dibromoethane (2007), Chem. Res. Toxicol., 20, 155-163.
[Juillerat 2005] Juillerat, A.; Heinis, C.; Sielaff, I.; Barnikow, J.; Jaccard, H.; Kunz, B.; Terskikh, A.; Johnsson, K. Engineering substrate specificity of O6-alkylguanine-DNA alkyltransferase for specific protein labeling in living cells (2005), Chembiochem, 6, 1263-1269.
[Sabharwal 2006] Sabharwal, A.; Middleton, M.R. Exploiting the role of O6-methylguanine-DNA-methyltransferase (MGMT) in cancer therapy (2006), Curr. Opin. Pharmacol., 6, 355-363.
[Povey 2006] Povey, A.C.; ODonnell, P.; Barber, P.; Watson, M.; Margison, G.P.; Santibanez Koref, M.F. Smoking is associated with a decrease of O6-alkylguanine-DNA alkyltransferase activity in bronchial epithelial cells (2006), Int. J. Cancer, 119, 463-466.
[Schwarzl 2005] Schwarzl, S.M.; Smith, J.C.; Kaina, B.; Efferth, T. Molecular modeling of O6-methylguanine-DNA methyltransferase mutant proteins encoded by single nucleotide polymorphisms (2005), Int. J. Mol. Med., 16, 553-557.
[Pagani 2007] Pagani, E.; Falcinelli, S.; Pepponi, R.; Turriziani, M.; Caporaso, P.; Caporali, S.; Bonmassar, E.; DAtri, S. Combined effect of temozolomide and hyperthermia on human melanoma cell growth and O6-methylguanine-DNA methyltransferase activity (2007), Int. J. Oncol., 30, 443-451.
[Zang 2005] Zang, H.; Fang, Q.; Pegg, A.E.; Guengerich, F.P. Kinetic analysis of steps in the repair of damaged DNA by human O6-alkylguanine-DNA alkyltransferase (2005), J. Biol. Chem., 280, 30873-30881.
[Rasimas 2007] Rasimas, J.J.; Kar, S.R.; Pegg, A.E.; Fried, M.G. Interactions of human O6-alkylguanine-DNA alkyltransferase (AGT) with short single-stranded DNAs (2007), J. Biol. Chem., 282, 3357-3366.
[Kuo 2006] Kuo, C.C.; Liu, J.F.; Chang, J.Y. DNA repair enzyme, O6-methylguanine DNA methyltransferase, modulates cytotoxicity of camptothecin-derived topoisomerase I inhibitors (2006), J. Pharmacol. Exp. Ther., 316, 946-954.
[Maxwell 2006] Maxwell, J.A.; Johnson, S.P.; Quinn, J.A.; McLendon, R.E.; Ali-Osman, F.; Friedman, A.H.; Herndon, J.E.; Bierau, K.; Bigley, J.; Bigner, D.D.; Friedman, H.S. Quantitative analysis of O6-alkylguanine-DNA alkyltransferase in malignant glioma (2006), Mol. Cancer Ther., 5, 2531-2539.
[Pearson 2005] Pearson, S.J.; Ferguson, J.; Santibanez-Koref, M.; Margison, G.P. Inhibition of O6-methylguanine-DNA methyltransferase by an alkyltransferase-like protein from Escherichia coli (2005), Nucleic Acids Res., 33, 3837-3844.
[Shibata 2006] Shibata, T.; Glynn, N.; McMurry, T.B.; McElhinney, R.S.; Margison, G.P.; Williams, D.M. Novel synthesis of O6-alkylguanine containing oligodeoxyribonucleotides as substrates for the human DNA repair protein, O6-methylguanine DNA methyltransferase (MGMT) (2006), Nucleic Acids Res., 34, 1884-1891.
[Gronemeyer 2006] Gronemeyer, T.; Chidley, C.; Juillerat, A.; Heinis, C.; Johnsson, K. Directed evolution of O6-alkylguanine-DNA alkyltransferase for applications in protein labeling (2006), Protein Eng. Des. Sel., 19, 309-316.
[Verbeek 2008] Verbeek, B.; Southgate, T.D.; Gilham, D.E.; Margison, G.P. O6-Methylguanine-DNA methyltransferase inactivation and chemotherapy (2008), Br. Med. Bull., 85, 17-33.
[McMurry 2007] McMurry, T.B. MGMT inhibitors--The Trinity College-Paterson Institute experience, a chemists perception (2007), DNA Repair, 6, 1161-1169.
[Jeuken 2007] Jeuken, J.W.; Cornelissen, S.J.; Vriezen, M.; Dekkers, M.M.; Errami, A.; Sijben, A.; Boots-Sprenger, S.H.; Wesseling, P. MS-MLPA: an attractive alternative laboratory assay for robust, reliable, and semiquantitative detection of MGMT promoter hypermethylation in gliomas (2007), Lab. Invest., 87, 1055-1065.
[Hu 2008] Hu, J.; Ma, A.; Dinner, A.R. A two-step nucleotide-flipping mechanism enables kinetic discrimination of DNA lesions by AGT (2008), Proc. Natl. Acad. Sci. USA, 105, 4615-4620.
[Reese 2008] Reese, J.S.; Roth, J.C.; Gerson, S.L. Bone marrow-derived cells exhibiting lung epithelial cell characteristics are enriched in vivo using methylguanine DNA methyltransferase-mediated drug resistance (2008), Stem Cells, 26, 675-681.
[Sasai 2008] Sasai, K.; Nodagashira, M.; Nishihara, H.; Aoyanagi, E.; Wang, L.; Katoh, M.; Murata, J.; Ozaki, Y.; Ito, T.; Fujimoto, S.; Kaneko, S.; Nagashima, K.; Tanaka, S. Careful exclusion of non-neoplastic brain components is required for an appropriate evaluation of O6-methylguanine-DNA methyltransferase status in glioma: relationship between immunohistochemistry and methylation analysis (2008), Am. J. Surg. Pathol., 32, 1220-1227.
[Lee 2009] Lee, S.M.; Lee, E.J.; Ko, Y.H.; Lee, S.H.; Maeng, L.; Kim, K.M. Prognostic significance of O6-methylguanine DNA methyltransferase and p57 methylation in patients with diffuse large B-cell lymphomas (2009), APMIS, 117, 87-94.
[Hermes 2008] Hermes, M.; Geisler, H.; Osswald, H.; Riehle, R.; Kloor, D. Alterations in S-adenosylhomocysteine metabolism decrease O6-methylguanine DNA methyltransferase gene expression without affecting promoter methylation (2008), Biochem. Pharmacol., 75, 2100-2111.
[Billson 2009] Billson, H.A.; Harrison, K.L.; Lees, N.P.; Hall, C.N.; Margison, G.P.; Povey, A.C. Dietary variables associated with DNA N7-methylguanine levels and O6-alkylguanine DNA-alkyltransferase activity in human colorectal mucosa (2009), Carcinogenesis, 30, 615-620.
[Quiros 2010] Quiros, S.; Roos, W.P.; Kaina, B. Processing of O6-methylguanine into DNA double-strand breaks requires two rounds of replication whereas apoptosis is also induced in subsequent cell cycles (2010), Cell Cycle, 9, 168-178.
[Lai 2008] Lai, J.C.; Cheng, Y.W.; Goan, Y.G.; Chang, J.T.; Wu, T.C.; Chen, C.Y.; Lee, H. Promoter methylation of O(6)-methylguanine-DNA-methyltransferase in lung cancer is regulated by p53 (2008), DNA Repair, 7, 1352-1363.
[Nakajima 2008] Nakajima, T.; Yamada, Y.; Shimoda, T.; Matsubara, J.; Kato, K.; Hamaguchi, T.; Shimada, Y.; Okayama, Y.; Oka, T.; Shirao, K. Combination of O6-methylguanine-DNA methyltransferase and thymidylate synthase for the prediction of fluoropyrimidine efficacy (2008), Eur. J. Cancer, 44, 400-407.
[Kim 2009] Kim, J.I.; Suh, J.T.; Choi, K.U.; Kang, H.J.; Shin, D.H.; Lee, I.S.; Moon, T.Y.; Kim, W.T. Inactivation of O6-methylguanine-DNA methyltransferase in soft tissue sarcomas: association with K-ras mutations (2009), Hum. Pathol., 40, 934-941.
[Nagasaka 2008] Nagasaka, T.; Goel, A.; Notohara, K.; Takahata, T.; Sasamoto, H.; Uchida, T.; Nishida, N.; Tanaka, N.; Boland, C.R.; Matsubara, N. Methylation pattern of the O6-methylguanine-DNA methyltransferase gene in colon during progressive colorectal tumorigenesis (2008), Int. J. Cancer, 122, 2429-2436.
[Fang 2009] Fang, Q.; Kanugula, S.; Tubbs, J.L.; Tainer, J.A.; Pegg, A.E. Repair of O4-alkylthymine by O6-alkylguanine-DNA alkyltransferases (2009), J. Biol. Chem., 285, 8185-8195.
[Buccoliero 2008] Buccoliero, A.M.; Castiglione, F.; Rossi Degl‘Innocenti, D.; Paglierani, M.; Maio, V.; Gheri, C.F.; Garbini, F.; Moncini, D.; Taddei, A.; Sardi, I.; Sanzo, M.; Giordano, F.; Mussa, F.; Genitori, L.; Taddei, G.L. O6-methylguanine-DNA-methyltransferase in recurring anaplastic ependymomas: PCR and immunohistochemistry (2008), J. Chemother., 20, 263-268.
[Parkinson 2008] Parkinson, J.; Wheeler, H.; Clarkson, A.; McKenzie, C.; Biggs, M.; Little, N.; Cook, R.; Messina, M.; Robinson, B.; McDonald, K. Variation of O6-methylguanine-DNA methyltransferase (MGMT) promoter methylation in serial samples in glioblastoma (2008), J. Neurooncol., 87, 71-78.
[Jena 2009] Jena, N.R.; Shukla, P.K.; Jena, H.S.; Mishra, P.C.; Suhai, S. O6-methylguanine repair by O6-alkylguanine-DNA alkyltransferase (2009), J. Phys. Chem. B, 113, 16285-16290.
[Sabharwal 2011] Sabharwal, A.; Waters, R.; Danson, S.; Clamp, A.; Lorigan, P.; Thatcher, N.; Margison, G.P.; Middleton, M.R. Predicting the myelotoxicity of chemotherapy: the use of pretreatment O6-methylguanine-DNA methyltransferase determination in peripheral blood mononuclear cells (2011), Melanoma Res., 21, 502-508.
[Zheng 2008] Zheng, M.; Bocangel, D.; Ramesh, R.; Ekmekcioglu, S.; Poindexter, N.; Grimm, E.A.; Chada, S. Interleukin-24 overcomes temozolomide resistance and enhances cell death by down-regulation of O6-methylguanine-DNA methyltransferase in human melanoma cells (2008), Mol. Cancer Ther., 7, 3842-3851.
[Zhong 2010] Zhong, Y.; Huang, Y.; Huang, Y.; Zhang, T.; Ma, C.; Zhang, S.; Fan, W.; Chen, H.; Qian, J.; Lu, D. Effects of O6-methylguanine-DNA methyltransferase (MGMT) polymorphisms on cancer: a meta-analysis (2010), Mutagenesis, 25, 83-95.
[Remington 2009] Remington, M.; Chtchetinin, J.; Ancheta, K.; Nghiemphu, P.L.; Cloughesy, T.; Lai, A. The L84F polymorphic variant of human O6-methylguanine-DNA methyltransferase alters stability in U87MG glioma cells but not temozolomide sensitivity (2009), Neuro-oncology, 11, 22-32.
[Robinson 2010] Robinson, C.; Palomo, J.; Vogelbaum, M.A. Thin layer chromatography-based assay of O6-methylguanine-DNA methyltransferase activity in tissue (2010), Anal. Biochem., 405, 263-265.
[Wirtz 2010] Wirtz, S.; Nagel, G.; Eshkind, L.; Neurath, M.F.; Samson, L.D.; Kaina, B. Both base excision repair and O6-methylguanine-DNA methyltransferase protect against methylation-induced colon carcinogenesis (2010), Carcinogenesis, 31, 2111-2117.
[Lin 2012] Lin, J.W.; Wu, Y.T.; Chang, I.W. The prognostic impact of O6-methylguanine DNA methyltransferase and epidermal growth factor receptor expressions on primary gliosarcoma: a clinicopathologic and immunohistochemical study of seven cases at a single institution (2012), Indian J. Pathol. Microbiol., 54, 683-687.
[Skorvaga 1998] Skorvaga, M.; Raven, N.D.; Margison, G.P. Thermostable archaeal O6-alkylguanine-DNA alkyltransferases (1998), Proc. Natl. Acad. Sci. USA, 95, 6711-6715.
[Hongo 2015] Hongo, A.; Gu, R.; Suzuki, M.; Nemoto, N.; Nishigaki, K. A radioisotope-nondependent high-sensitivity method for measuring the activity of glioblastoma-related O6-methylguanine DNA methyltransferase (2015), Anal. Biochem., 480, 82-84.
[Fahrer 2013] Fahrer, J.; Kaina, B. O6-methylguanine-DNA methyltransferase in the defense against N-nitroso compounds and colorectal cancer (2013), Carcinogenesis, 34, 2435-2442.
[Chahal 2012] Chahal, M.; Abdulkarim, B.; Xu, Y.; Guiot, M.C.; Easaw, J.C.; Stifani, N.; Sabri, S. O6-Methylguanine-DNA methyltransferase is a novel negative effector of invasion in glioblastoma multiforme (2012), Mol. Cancer Ther., 11, 2440-2450.
[Senthong 2013] Senthong, P.; Millington, C.L.; Wilkinson, O.J.; Marriott, A.S.; Watson, A.J.; Reamtong, O.; Eyers, C.E.; Williams, D.M.; Margison, G.P.; Povey, A.C. The nitrosated bile acid DNA lesion O6-carboxymethylguanine is a substrate for the human DNA repair protein O6-methylguanine-DNA methyltransferase (2013), Nucleic Acids Res., 41, 3047-3055.
[Li 2012] Li, X.; Qian, S.; Zheng, L.; Yang, B.; He, Q.; Hu, Y. A mechanism-based fluorescent probe for labeling O6-methylguanine-DNA methyltransferase in live cells (2012), Org. Biomol. Chem., 10, 3189-3191.
[Kishida 2012] Kishida, Y.; Natsume, A.; Toda, H.; Toi, Y.; Motomura, K.; Koyama, H.; Matsuda, K.; Nakayama, O.; Sato, M.; Suzuki, M.; Kondo, Y.; Wakabayashi, T. Correlation between quantified promoter methylation and enzymatic activity of O6-methylguanine-DNA methyltransferase in glioblastomas (2012), Tumour Biol., 33, 373-381.
[Thirumal Kumar 2019] Thirumal Kumar, D.; Mendonca, E.; Priyadharshini Christy, J.; George Priya Doss, C.; Zayed, H. A computational model to predict the structural and functional consequences of missense mutations in O6-methylguanine DNA methyltransferase (2019), Adv. Protein Chem. Struct. Biol., 115, 351-369 .
[Girot 2017] Girot, P.; Dumars, C.; Mosnier, J.F.; Muzellec, L.; Senellart, H.; Foubert, F.; Caroli-Bosc, F.X.; Cauchin, E.; Regenet, N.; Matysiak-Budnik, T.; Touchefeu, Y. Short article Evaluation of O6-methylguanine-DNA methyltransferase as a predicting factor of response to temozolomide-based chemotherapy in well-differentiated metastatic pancreatic neuroendocrine tumors (2017), Eur. J. Gastroenterol. Hepatol., 29, 826-830 .
[Cabrini 2015] Cabrini, G.; Fabbri, E.; Lo Nigro, C.; Dechecchi, M.C.; Gambari, R. Regulation of expression of O6-methylguanine-DNA methyltransferase and the treatment of glioblastoma (Review) (2015), Int. J. Oncol., 47, 417-428 .
[Kurimoto 2017] Kurimoto, T.; Kondo, A.; Ogino, I.; Fujimura, J.; Arakawa, A.; Arai, H.; Shimizu, T. Effect of O6-methylguanine-DNA methyltransferase methylation in medulloblastoma (2017), Mol. Clin. Oncol., 7, 1107-1111 .
[Zhao 2015] Zhao, Y.; Xiao, Z.; Chen, W.; Yang, J.; Li, T.; Fan, B. Disulfiram sensitizes pituitary adenoma cells to temozolomide by regulating O6-methylguanine-DNA methyltransferase expression (2015), Mol. Med. Rep., 12, 2313-2322 .
[Chikan 2015] Chikan, N.A.; Bukhari, S.; Shabir, N.; Amin, A.; Shafi, S.; Qadri, R.A.; Patel, T.N. Atomic insight into the altered O6-methylguanine-DNA methyltransferase protein architecture in gastric cancer (2015), PLoS ONE, 10, e0127741 .
[Franceschi 2018] Franceschi, E.; Tosoni, A.; Minichillo, S.; Depenni, R.; Paccapelo, A.; Bartolini, S.; Michiara, M.; Pavesi, G.; Urbini, B.; Crisi, G.; Cavallo, M.A.; Tosatto, L.; Dazzi, C.; Biasini, C.; Pasini, G.; Balestrini, D.; Zanelli, F.; Ramponi, V.; Fioravanti, A.; Giombelli, E.; De Biase, D.; Baruzzi, A. The prognostic roles of gender and O6-methylguanine-DNA methyltransferase methylation status in glioblastoma patients The female power (2018), World Neurosurg., 112, e342-e347 .
[Yang 2019] Yang, L.; Li, W.; Zhao, Y.; Zhong, S.; Wang, X.; Jiang, S.; Cheng, Y.; Xu, H.; Zhao, G. Computational study of novel natural inhibitors targeting O6-methylguanine-DNA methyltransferase (2019), World Neurosurg., 130, e294-e306 .